flavokawain B
Mus musculus, Comparative Toxicogenomics Database, MeSH C452039

Flavokawain B binds to protein:
- Tlr2 (PMID 38583725)

Interactions in context:
- flavokawain B inhibits the reaction [Dextran Sulfate results in increased expression of ADGRE1 protein] (PMID 38583725)
- flavokawain B inhibits the reaction [Dextran Sulfate results in increased cleavage of BAX protein] (PMID 38583725)
- flavokawain B inhibits the reaction [Dextran Sulfate results in increased expression of BAX protein] (PMID 38583725)
- flavokawain B inhibits the reaction [Dextran Sulfate results in decreased expression of BCL2 protein] (PMID 38583725)
- flavokawain B inhibits the reaction [Dextran Sulfate results in increased expression of CCL2 mRNA] (PMID 38583725)
- flavokawain B inhibits the reaction [Dextran Sulfate results in increased expression of ICAM1 mRNA] (PMID 38583725)
- flavokawain B inhibits the reaction [Dextran Sulfate results in decreased expression of IL10 mRNA] (PMID 38583725)
- flavokawain B inhibits the reaction [Dextran Sulfate results in increased expression of IL1B mRNA] (PMID 38583725)
- flavokawain B inhibits the reaction [Dextran Sulfate results in increased expression of IL1B protein] (PMID 38583725)
- flavokawain B inhibits the reaction [Pam(3)CSK(4) peptide results in increased expression of IL1B mRNA] (PMID 38583725)
- flavokawain B inhibits the reaction [Dextran Sulfate results in increased expression of IL33 mRNA] (PMID 38583725)
- flavokawain B inhibits the reaction [Dextran Sulfate results in increased expression of IL6 mRNA] (PMID 38583725)
- flavokawain B inhibits the reaction [Dextran Sulfate results in increased expression of IL6 protein] (PMID 38583725)
- flavokawain B inhibits the reaction [Pam(3)CSK(4) peptide results in increased expression of IL6 mRNA] (PMID 38583725)
- flavokawain B inhibits the reaction [Pam(3)CSK(4) peptide results in increased secretion of IL6 protein] (PMID 38583725)
- flavokawain B inhibits the reaction [Dextran Sulfate results in increased phosphorylation of MAP3K7 protein] (PMID 38583725)
- flavokawain B inhibits the reaction [Pam(3)CSK(4) peptide results in increased phosphorylation of MAP3K7 protein] (PMID 38583725)
- flavokawain B inhibits the reaction [Dextran Sulfate promotes the reaction [TLR2 protein binds to MYD88 protein]] (PMID 38583725)
- flavokawain B inhibits the reaction [Dextran Sulfate results in decreased expression of NFKBIA protein] (PMID 38583725)
- flavokawain B inhibits the reaction [Pam(3)CSK(4) peptide results in decreased expression of NFKBIA protein] (PMID 38583725)
- flavokawain B inhibits the reaction [Dextran Sulfate results in increased phosphorylation of RELA protein] (PMID 38583725)
- flavokawain B inhibits the reaction [Pam(3)CSK(4) peptide results in increased phosphorylation of RELA protein] (PMID 38583725)
- flavokawain B inhibits the reaction [Dextran Sulfate results in increased expression of TNF mRNA] (PMID 38583725)
- flavokawain B inhibits the reaction [Pam(3)CSK(4) peptide results in increased expression of TNF mRNA] (PMID 38583725)
- flavokawain B inhibits the reaction [Pam(3)CSK(4) peptide results in increased secretion of TNF protein] (PMID 38583725)
- flavokawain B inhibits the reaction [Dextran Sulfate results in increased expression of VCAM1 mRNA] (PMID 38583725)

Effects on cell and tissue processes:
- flavokawain B inhibits the reaction [Dextran Sulfate results in increased apoptotic process], in Colon (PMID 38583725)
- flavokawain B inhibits the reaction [Dextran Sulfate results in increased leukocyte migration involved in inflammatory response], in Colon (PMID 38583725)
- flavokawain B inhibits the reaction [Dextran Sulfate results in increased macrophage migration], in Colon (PMID 38583725)
